Pathway figure: An overview of proline metabolism
Paper: Proline Metabolism in Cancer: Emerging Roles in Redox Homeostasis and Therapeutic Opportunities. Tyrell C. Rossman, et al. Cancers (Basel). 2025 Oct;17(19). PMC12523316, F1
Automatic matches of the figure's words to Homo sapiens gene names (unchecked): PLG, MMP1, MMP8, MMP13, MMP14, MMP15, MMP2, MMP9, MMP16, MMP17, MMP24, MMP25, MMP3, MMP7, MMP10, MMP26, MMP11, G6PD, OAT, PYCR3, PYCR2

Caption: An overview of proline metabolism. Panel (A) illustrates a mammalian cell. Panel (B) details collagen formation and degradation pathways. Panel (C) highlights amino acid SLC transporters, short peptide transporters, and sodium proton/chloride-dependent transporters. Panel (D) shows proline biosynthesis and catabolic pathways and subcellular localization of enzymes in the mitochondria (depicted in green) and cytosol
